L-leucine biosynthesis in Rhodopseudomonas palustris (strain BisA53)

Class: Amino-acid biosynthesis

Sub-pathway: L-leucine from 3-methyl-2-oxobutanoate
Step 1 of 4: 2-isopropylmalate synthase, gene leuA (RPE_2209), UniProt Q07PI3, EC 2.3.3.13
  3-methyl-2-oxobutanoate + acetyl-CoA + H2O = (2S)-2-isopropylmalate + CoA + H(+) [RHEA:21524]
  Cofactors: Mn(2+)
  Location: Cytoplasm
  Function: Catalyzes the condensation of the acetyl group of acetyl-CoA with 3-methyl-2-oxobutanoate (2-ketoisovalerate) to form 3-carboxy-3-hydroxy-4-methylpentanoate (2-isopropylmalate).
  Evidence for the pathway: by sequence model
Step 2 of 4: 3-isopropylmalate dehydratase large subunit, gene leuC (RPE_0332), UniProt Q07UU3, EC 4.2.1.33
  (2R,3S)-3-isopropylmalate = (2S)-2-isopropylmalate [RHEA:32287]
  Cofactors: [4Fe-4S] cluster
  Evidence for the pathway: by sequence model
Step 2 of 4: 3-isopropylmalate dehydratase small subunit, gene leuD (RPE_0339), UniProt Q07UT6, EC 4.2.1.33
  (2R,3S)-3-isopropylmalate = (2S)-2-isopropylmalate [RHEA:32287]
  Evidence for the pathway: by sequence model
